Pathway: fatty acid biosynthesis
Organism: Nostoc sp. (strain PCC 7120 / SAG 25.82 / UTEX 2576)

Class: Lipid metabolism

Member: Biotin carboxyl carrier protein of acetyl-CoA carboxylase, gene accB (all5057), UniProt Q06881
  Function: This protein is a component of the acetyl coenzyme A carboxylase complex; first, biotin carboxylase catalyzes the carboxylation of the carrier protein and then the transcarboxylase transfers the carboxyl group to form malonyl-CoA.
Member: Acyl carrier protein, gene acpP (asr3342), UniProt P58553
  Location: Cytoplasm
  Function: Carrier of the growing fatty acid chain in fatty acid biosynthesis.
  Evidence for the pathway: by sequence model
Member: Beta-ketoacyl-[acyl-carrier-protein] synthase III, gene fabH (alr0239), UniProt Q8Z062, EC 2.3.1.180
  malonyl-[ACP] + acetyl-CoA + H(+) = 3-oxobutanoyl-[ACP] + CO2 + CoA [RHEA:12080]
  Location: Cytoplasm
  Function: Catalyzes the condensation reaction of fatty acid synthesis by the addition to an acyl acceptor of two carbons from malonyl-ACP. Catalyzes the first condensation reaction which initiates fatty acid synthesis and may therefore play a role in governing the total rate of fatty acid production. Possesses both acetoacetyl-ACP synthase and acetyl transacylase activities. Its substrate specificity determines the biosynthesis of branched-chain and/or straight-chain of fatty acids.
  Evidence for the pathway: by sequence model
Member: Enoyl-[acyl-carrier-protein] reductase [NADH] FabI, gene fabI (all4391), UniProt Q05069, EC 1.3.1.9
  a 2,3-saturated acyl-[ACP] + NAD(+) = a (2E)-enoyl-[ACP] + NADH + H(+) [RHEA:10240]
  Function: Catalyzes the reduction of a carbon-carbon double bond in an enoyl moiety that is covalently linked to an acyl carrier protein (ACP). Involved in the elongation cycle of fatty acid which are used in the lipid metabolism (By similarity).
